L-methionine biosynthesis via de novo pathway in Streptomyces akiyoshiensis

Class: Amino-acid biosynthesis

Sub-pathway: L-homoserine from L-aspartate
Step 2 of 3: Aspartate-semialdehyde dehydrogenase, gene asd, UniProt Q53612, EC 1.2.1.11
  L-aspartate 4-semialdehyde + phosphate + NADP(+) = 4-phospho-L-aspartate + NADPH + H(+) [RHEA:24284]
  Evidence for the pathway: by sequence model
